microRNA: hsa-miR-192-3p
Species: Homo sapiens
Database: miRTarBase
Content: experimentally tested microRNA to target interactions; genes are those of the organism named

Repressed targets with strong evidence (3):
- IRAK1 (interleukin 1 receptor associated kinase 1): Luciferase reporter assay, Western blotting, qRT-PCR, ELISA; PMID 32668391
- NR3C1 (nuclear receptor subfamily 3 group C member 1): HITS-CLIP, luciferasereporterassay, westernblotting, qrt-pcr (site CCACACAUUUGUAACCGAUUGGCAGUAAAU); PMID 33134908
- NR1H4 (nuclear receptor subfamily 1 group H member 4): Luciferase reporter assay (site AAUCCUGCAUUCUAAUUGGCAA, GAGUUGUAUUAAUCUUGGCAA); PMID 27079614

Weak evidence from HITS-CLIP, PMID 19536157 (6):
- ELF5 (E74 like ETS transcription factor 5)
- FAM114A1 (family with sequence similarity 114 member A1)
- LSAMP (limbic system associated membrane protein)
- PILRB (paired immunoglobin like type 2 receptor beta)
- TNPO1 (transportin 1)
- ZNF510 (zinc finger protein 510)

Weak evidence from HITS-CLIP, PMID 23313552 (2):
C5orf15 CD55

Weak evidence from HITS-CLIP, PMID 23824327 (13):
AHSA2P ATP6AP1L CALCOCO2 CD44 DUSP1 FNBP1L KCNQ3 NOM1 NRXN3 PPDPF SEC14L4 STON2 ZDHHC7

Weak evidence from HITS-CLIP, PMID 27418678 (1):
- PAQR8 (progestin and adipoQ receptor family member 8)

Weak evidence from PAR-CLIP, PMID 20371350 (6):
MSL2, HSPA13, MLLT10, CCNB1, SCP2, PDE3A

Weak evidence from PAR-CLIP, PMID 21572407 (5):
- CSNK1G3 (casein kinase 1 gamma 3)
- CYP2U1 (cytochrome P450 family 2 subfamily U member 1)
- LCOR (ligand dependent nuclear receptor corepressor)
- KYAT3 (kynurenine aminotransferase 3)
- ACTB (actin beta)

Weak evidence from PAR-CLIP, PMID 22012620 (8):
- C1orf56 (chromosome 1 open reading frame 56)
- YES1 (YES proto-oncogene 1, Src family tyrosine kinase)
- RIC8A (RIC8 guanine nucleotide exchange factor A)
- ARL10 (ARF like GTPase 10)
- C6orf47 (chromosome 6 open reading frame 47)
- VHL (von Hippel-Lindau tumor suppressor)
- SYNGR1 (synaptogyrin 1)
- SPRY4 (sprouty RTK signaling antagonist 4)

Weak evidence from PAR-CLIP, PMID 22100165 (55):
ABCB5, ABI2, AGO4, AKT1, AZIN1, C4orf50, CAB39, CCDC59, CCND2, CELF2, CFAP97D1, CNKSR3, CSRP1, DDX19A, DPY19L1, EIF4EBP2, ERN1, EVX2, FBXW11, FCRLB, FGF7, GALNT1, HNRNPR, IFFO2, INSL4,
INTS6, IST1, JAG1, KARS1, MAPRE2, MOB3B, MRAS, NCEH1, NRIP3, NTAQ1, PLA2G5, PSMA5, PSTK, RNASEL, RPS6KA6, SIX1, SLC10A7, SLC39A9, SLC5A7, SLC7A14, SLC9A8, SLCO5A1, STX7, TMEM117, TRPV2,
UBASH3B, UBL3, USP14, ZNF91, ZWINT

Weak evidence from PAR-CLIP, PMID 22291592 (8):
GRIN2A, SNAP25, LINC03040, PPP1R3G, KIF6, ZNF546, TRIM56, CLMN

Weak evidence from PAR-CLIP, PMID 23446348 (3):
DYNLL2 FBXO9 NTRK3

Weak evidence from PAR-CLIP, PMID 23592263 (7):
AP3D1 CELF1 GTF2A1 KANSL1 MDM2 NACC1 SNRK

Weak evidence from PAR-CLIP, PMID 23708386 (8):
AREL1, CERS4, EMX2, FXR1, PLEKHA3, SMAD2, TAB3, ZNF99

Weak evidence from PAR-CLIP, PMID 24398324 (1):
CTBP1

Weak evidence from PAR-CLIP, PMID 26701625 (1):
ATXN1L
